NOP10: pathway-derived functional interactions
Reactome functional interaction network. Organism: Homo sapiens.

- NOP10 is acted on by [activation] ANKRD28, PPP6C, PPP6R3, RUVBL1, RUVBL2.
- NOP10 is acted on by [catalysis] PIF1.
- NOP10 is functionally linked, without direction, to [same complex, shared input] ACD, DKC1, GAR1, NHP2, POT1, RTEL1, TERF1, TERF2, TERF2IP, TERT, TINF2, WRAP53.
- NOP10 is inhibited by (-) [inhibition] CDK2.